A drug

Properties
* Formula: C26H24ClN2O6P. 2Na
* Exact mass: 572.0856
* Mol weight: 572.88

Efficacy
* Diuretic, Vasopressin V2 receptor antagonist

Targets
* AVPR2

Pathways of the targets
* Neuroactive ligand-receptor interaction (hsa04080)
* Vasopressin-regulated water reabsorption (hsa04962)

Class
* Cardiovascular agent
* DG01506  Arginine vasopressin receptor 2 (AVPR2) antagonist

This drug is Tolvaptan sodium phosphate (JAN).
KEGG drug D11659
Also called: Samtasu (TN)

Classification
* Anatomical Therapeutic Chemical (ATC) classification > C CARDIOVASCULAR SYSTEM > C03 DIURETICS > C03X OTHER DIURETICS > C03XA Vasopressin antagonists > C03XA01 Tolvaptan
* Therapeutic category of drugs in Japan > 2  Agents affecting individual organs > 21  Cardiovascular agents > 213  Diuretics > 2139  Others
* Drug groups > Cardiovascular agent > DG01506  Arginine vasopressin receptor 2 (AVPR2) antagonist > DG03074  Tolvaptan
* Target-based classification of drugs > G Protein-coupled receptors > Rhodopsin family > Vasopressin > AVPR2
* New drug approvals in Japan [br08318.html] > Drugs with new active ingredients

Comment
* Therapeutic category: 2139
* ATC code: C03XA01
* Chemical structure group: DG03074
* Product (DG03074): D01213<JP/US> D11659<JP>

Cross-references
* PubChem: 405226526
